MNXR184252: reaction in the MetaNetX namespace

Reaction: N(8),N'(8)-citryl-bis(spermidine) + O-[S-(3,4-dihydroxybenzoyl)pantetheine-4'-phosphoryl]serine residue = ACP + N(1)-(3,4-dihydroxybenzoyl)-N(8),N'(8)-citryl-bis(spermidine)
Not balanced or not checked.
Compounds:
- N(8),N'(8)-citryl-bis(spermidine) (MNXM12423; chebi:149592), C20H45N6O5, charge 3, SMILES [NH3+]CCC[NH2+]CCCCNC(=O)CC(O)(CC(=O)NCCCC[NH2+]CCC[NH3+])C(=O)[O-]
- O-[S-(3,4-dihydroxybenzoyl)pantetheine-4'-phosphoryl]serine residue (MNXM6851; chebi:144963), C21H29N3O11PS*2, charge -1, SMILES [*]N[C@@H](COP(=O)([O-])OCC(C)(C)[C@@H](O)C(=O)NCCC(=O)NCCSC(=O)C1=CC=C(O)C(O)=C1)C([*])=O
- ACP (MNXM740696; seedM:cpd11493)
- N(1)-(3,4-dihydroxybenzoyl)-N(8),N'(8)-citryl-bis(spermidine) (MNXM8926; chebi:149594), C27H48N6O8, charge 2, SMILES [NH3+]CCC[NH2+]CCCCNC(=O)CC(O)(CC(=O)NCCCC[NH2+]CCCNC(=O)C1=CC=C(O)C(O)=C1)C(=O)[O-]

The same reaction in each source database:
- ModelSEED rxn41794: 34-DHB-AsbD-Proteins + N8,N'8-citryl-bis(spermidine) = H+ + ACP + N1-(3,4-dihydroxybenzoyl)-N8,N'8-citryl-bis(spermidine)
